(S)-propane-1,2-diol (Homo sapiens): relations recorded in Recon X
The pairs below are inferred automatically from reactions and complexes. Any citations are for those, not for the pair itself.

(S)-propane-1,2-diol is produced from hydroxyacetone [PMID 1537826, 9823300, 12071861].
(S)-propane-1,2-diol is used to produce (S)-lactaldehyde [PMID 2296157, 15987839].